Brimonidine Tartrate
Rattus norvegicus, Comparative Toxicogenomics Database, MeSH D000068438

Brimonidine Tartrate affects the localization of protein:
- Prkca, Prkcd (PMID 12388232)

Brimonidine Tartrate results in increased phosphorylation of protein:
- Creb1 (PMID 17680988)

Interactions in context:
- Brimonidine Tartrate binds to and results in increased activity of ADRA2A protein (PMID 12208771, 8397342)
- 1-(6-((3-methoxyestra-1,3,5(10)-trien-17-yl)amino)hexyl)-1H-pyrrole-2,5-dione inhibits the reaction [Brimonidine Tartrate promotes the reaction [AGT protein results in increased abundance of Superoxides]] (PMID 18250367)
- 1-(6-((3-methoxyestra-1,3,5(10)-trien-17-yl)amino)hexyl)-1H-pyrrole-2,5-dione inhibits the reaction [Brimonidine Tartrate promotes the reaction [AGT protein results in increased expression of RHOA protein]] (PMID 18250367)
- 4-amino-5-(4-methylphenyl)-7-(tert-butyl)pyrazolo(3,4-d)pyrimidine inhibits the reaction [Brimonidine Tartrate promotes the reaction [AGT protein results in increased abundance of Superoxides]] (PMID 18250367)
- 4-amino-5-(4-methylphenyl)-7-(tert-butyl)pyrazolo(3,4-d)pyrimidine inhibits the reaction [Brimonidine Tartrate promotes the reaction [AGT protein results in increased expression of RHOA protein]] (PMID 18250367)
- bisindolylmaleimide I inhibits the reaction [Brimonidine Tartrate promotes the reaction [AGT protein results in increased abundance of Superoxides]] (PMID 18250367)
- bisindolylmaleimide I inhibits the reaction [Brimonidine Tartrate promotes the reaction [AGT protein results in increased expression of RHOA protein]] (PMID 18250367)
- Brimonidine Tartrate promotes the reaction [AGT protein results in increased abundance of Superoxides] (PMID 18250367)
- Brimonidine Tartrate promotes the reaction [AGT protein results in increased activity of RHOA protein] (PMID 18250367)
- diphenyleneiodonium inhibits the reaction [Brimonidine Tartrate promotes the reaction [AGT protein results in increased abundance of Superoxides]] (PMID 18250367)
- diphenyleneiodonium inhibits the reaction [Brimonidine Tartrate promotes the reaction [AGT protein results in increased expression of RHOA protein]] (PMID 18250367)
- tempol inhibits the reaction [Brimonidine Tartrate promotes the reaction [AGT protein results in increased abundance of Superoxides]] (PMID 18250367)
- tempol inhibits the reaction [Brimonidine Tartrate promotes the reaction [AGT protein results in increased expression of RHOA protein]] (PMID 18250367)
- Nitric Oxide deficiency promotes the reaction [Brimonidine Tartrate affects the localization of PRKCA protein] (PMID 12388232)
- Nitric Oxide deficiency inhibits the reaction [Brimonidine Tartrate affects the localization of PRKCD protein] (PMID 12388232)

Effects on cell and tissue processes:
- Brimonidine Tartrate results in decreased excitatory postsynaptic potential, in Amygdala, Neurons (PMID 9240393)
- Brimonidine Tartrate inhibits the reaction [ADA results in increased lipid catabolic process], in Adipocytes (PMID 7910434)
- [Brimonidine Tartrate co-treated with Reserpine] promotes the reaction [Potassium Chloride results in increased vasoconstriction], in Tail, Arteries (PMID 1678717)
- Brimonidine Tartrate inhibits the reaction [Potassium Chloride results in increased vasoconstriction], in Tail, Arteries (PMID 1678717)
- Brimonidine Tartrate results in increased vasoconstriction, in Iris (PMID 9457653)
- calcitonin gene-related peptide (8-37) inhibits the reaction [Brimonidine Tartrate results in increased vasoconstriction], in Iris (PMID 9457653)
- Idazoxan inhibits the reaction [[Brimonidine Tartrate co-treated with Reserpine] promotes the reaction [Potassium Chloride results in increased vasoconstriction]], in Tail, Arteries (PMID 1678717)
- Idazoxan inhibits the reaction [Brimonidine Tartrate inhibits the reaction [Potassium Chloride results in increased vasoconstriction]], in Tail, Arteries (PMID 1678717)
